Pathway figure: Estimation of Carbon Metabolism in Saccharomyces cerevisiae Acclimatized to Glycerol Assimilation with Quantitative PCR
Paper: PMC9231053
Candidate Homo sapiens genes, from OCR of the figure and alias matching: GALM, BOK, XK
